Innate Immune System

Organism: Homo sapiens
Source: Reactome R-HSA-168249; GO: innate immune response (GO:0045087)

Parent pathway: Immune System
Contains the pathways:
- Cytosolic sensors of pathogen-associated DNA
- C-type lectin receptors (CLRs)
- Fcgamma receptor (FCGR) dependent phagocytosis
- Fc epsilon receptor (FCERI) signaling
- ROS and RNS production in phagocytes
- Complement cascade
- DAP12 interactions
- Toll-like Receptor Cascades
- FXIIa activates plasma kallikrein-kinin system
- ALPK1 signaling pathway
- Activation of inflammatory caspases
- Nucleotide-binding domain, leucine rich repeat containing receptor (NLR) signaling pathways
- Advanced glycosylation endproduct receptor signaling
- Antimicrobial peptides
- Neutrophil degranulation
- DDX58/IFIH1-mediated induction of interferon-alpha/beta

Innate immunity encompases the nonspecific part of immunity tha are part of an individual's natural biologic makeup

Genes (sub-pathways included) (1180): 10168, 10404, 11345, 11346, 11986, 12790, 12857, 12900, 13826, 6884, 6890, 8711, 9218, A1BG, A2M, AAMP, ABCA13, ABI1, ABI2, ABL1, ACAA1, ACLY, ACP3, ACTB, ACTG1, ACTR10, ACTR1B, ACTR2, ACTR3, ADA2, ADAM10, ADAM8, ADGRE3, ADGRE5, ADGRG3, ADRM1, AGA, AGER, AGL, AGPAT2, AHCYL1, AHSG, AIM2, ALAD, ALDH3B1, ALDOA, ALDOC, ALOX5, ALPK1, AMPD3, ANO6, ANPEP, ANXA2, AOC1, AP1M1, AP2A2, APAF1, APEH, APOB, APP, APRT, ARG1, ARHGAP45, ARHGAP9, ARL8A, ARMC8, ARPC1A, ARPC1B, ARPC2, ARPC3, ARPC4, ARPC5, ARSA, ARSB, ART1, ASAH1, ATAD3B, ATF1, ATF2, ATG12, ATG5, ATG7, ATOX1, ATP11A, ATP11B, ATP6AP2, ATP6V0A1, ATP6V0A2, ATP6V0A4, ATP6V0B, ATP6V0C, ATP6V0D1, ATP6V0D2, ATP6V0E1, ATP6V0E2, ATP6V1A, ATP6V1B1, ATP6V1B2, ATP6V1C1, ATP6V1C2, ATP6V1D, ATP6V1E1, ATP6V1E2, ATP6V1F, ATP6V1G1, ATP6V1G2, ATP6V1G3, ATP6V1H, ATP7A, ATP8A1, ATP8B4, AZU1, B2M, B4GALT1, BAIAP2, BCL10, BCL2, BCL2L1, BIN2, BIRC2, BIRC3, BPI, BPIFA1, BPIFA2, BPIFB1, BPIFB2, BPIFB4, BPIFB6, BRI3, BRK1, BST1, BST2, BTK, BTRC, C1QA, C1QB, C1QBP, C1QC, C1R, C1S, C1orf35, C2, C3, C3AR1, C4A, C4B, C4BPA, C4BPB, C5, C5AR1, C5AR2, C6, C6orf120, C7, C8A, C8B, C8G, C9, CAB39, CALM1, CALM2, CALM3, CALML5, CAMP, CAND1, CANT1, CAP1, CAPN1, CAPZA1, CAPZA2, CARD11, CARD9, CASP1, CASP10, CASP2, CASP3, CASP4, CASP5, CASP8, CASP9, CAT, CCL17, CCL22, CCR2, CCR6, CCT2, CCT8, CD14, CD177, CD180, CD19, CD209, CD247, CD300A, CD300E, CD300LB, CD33, CD36, CD3G, CD4, CD44, CD46, CD47, CD53, CD55, CD58, CD59, CD63, CD68, CD81, CD93, CDA, CDC34, CDC42, CDC50A, CDK13, CEACAM1, CEACAM3, CEACAM6, CEACAM8, CEP290, CFB, CFD, CFH, CFHR1, CFHR2, CFHR3, CFHR4, CFHR5, CFI, CFL1, CFP, CGAS, CHGA, CHI3L1, CHIT1, CHRNB4, CHUK, CKAP4, CLEC10A, CLEC12A, CLEC4A, CLEC4C, CLEC4D, CLEC4E, CLEC5A, CLEC6A, CLEC7A, CLU, CMTM6, CNN2, CNPY3, COLEC10, COLEC11, COMMD3, COMMD9, COPB1, COTL1, CPB2, CPN1, CPN2, CPNE1, CPNE3, CPPED1, CR1, CR2, CRACR2A, CRCP, CREB1, CREBBP, CREG1, CRISP3, CRISPLD2, CRK, CRP, CSNK2B, CST3, CSTB, CTNNB1, CTSA, CTSB, CTSC, CTSD, CTSG, CTSH, CTSK, CTSL, CTSS, CTSV, CTSZ, CUL1, CXCL1, CXCR1, CXCR2, CYB5R3, CYBA, CYBB, CYFIP1, CYFIP2, CYLD, CYSTM1, DBNL, DCD, DDOST, DDX3X, DDX41, DEFA1, DEFA3, DEFA4, DEFA5, DEFA6, DEFB1, DEFB103A, DEFB104A, DEFB105A, DEFB106A, DEFB107A, DEFB108A, DEFB108B, DEFB109B, DEFB110, DEFB112, DEFB113, DEFB114, DEFB115, DEFB116, DEFB117, DEFB118, DEFB119, DEFB121, DEFB123, DEFB124, DEFB125, DEFB126, DEFB127, DEFB128, DEFB129, DEFB130A, DEFB130B, DEFB131A, DEFB132, DEFB133, DEFB134, DEFB135, DEFB136, DEFB4A, DEGS1, DERA, DGAT1, DHX36, DHX58, DHX9, DIAPH1, DNAJC13, DNAJC3, DNAJC5, DNASE1L1, DNM1, DNM2, DNM3, DOCK1, DOCK2, DOK3, DPP7, DSC1, DSG1, DSN1, DSP, DTX4, DUSP3, DUSP4, DUSP6, DUSP7, DYNC1H1, DYNC1LI1, DYNLL1, DYNLT1, ECSIT, EEA1, EEF1A1, EEF2, ELANE, ELK1, ELMO1, ELMO2, ENPP4, EP300, EPPIN, EPX, ERP44, F12, F2, FABP5, FADD, FAF2, FBXW11, FCAR, FCER1A, FCER1G, FCGR1A, FCGR2A, FCGR3A, FCGR3B, FCN1, FCN2, FCN3, FGA, FGB, FGG, FGL2, FGR, FLG2, FOLR3, FOS, FPR1, FPR2, FRK, FRMPD3, FTH1, FTL, FUCA1, FUCA2, FYN, GAA, GAB2, GALNS, GCA, GDI2, GGH, GHDC, GLA, GLB1, GLIPR1, GM2A, GMFG, GNLY, GNS, GOLGA7, GPI, GPR84, GRAP2, GRB2, GRN, GSDMD, GSDME, GSN, GSTP1, GUSB, GYG1, GZMM, H2AB1, H2AC14, H2AC18, H2AC20, H2AC4, H2AC6, H2AC7, H2AX, H2AZ1, H2BC1, H2BC11, H2BC12, H2BC12L, H2BC13, H2BC14, H2BC15, H2BC17, H2BC21, H2BC26, H2BC3, H2BC4, H2BC5, H2BC9, H3-3A, H3C1, H3C15, H4C1, HBB, HCK, HEBP2, HERC5, HEXB, HGSNAT, HK3, HLA-B, HLA-C, HLA-E, HLA-H, HMGB1, HMOX1, HMOX2, HP, HPSE, HRAS, HRG, HRNR, HSP90AA1, HSP90AB1, HSP90B1, HSPA1A, HSPA1B, HSPA6, HSPA8, HTN1, HTN3, HUWE1, HVCN1, ICAM2, ICAM3, IDH1, IFI16, IFIH1, IFNA1, IFNA10, IFNA13, IFNA14, IFNA16, IFNA17, IFNA2, IFNA21, IFNA4, IFNA5, IFNA6, IFNA7, IFNA8, IFNB1, IGF2R, IGHE, IGHG1, IGHG2, IGHG3, IGHG4, IGHV, IGHV1-2, IGHV1-46, IGHV1-69, IGHV2-5, IGHV2-70, IGHV3-11, IGHV3-13, IGHV3-23, IGHV3-30, IGHV3-33, IGHV3-48, IGHV3-53, IGHV3-7, IGHV3-9, IGHV4-34, IGHV4-39, IGHV4-59, IGHV7-81, IGKC, IGKV1-12, IGKV1-16, IGKV1-17, IGKV1-5, IGKV1D-12, IGKV1D-16, IGKV1D-33, IGKV1D-39, IGKV2-29, IGKV2-30, IGKV2D-28, IGKV2D-30, IGKV2D-40, IGKV3-11, IGKV3-15, IGKV3-20, IGKV3D-20, IGKV4-1, IGKV5-2, IGLC1, IGLC2, IGLC3, IGLC6, IGLC7, IGLV, IGLV1-36, IGLV1-40, IGLV1-44, IGLV1-47, IGLV1-51, IGLV10-54, IGLV11-55, IGLV2-11, IGLV2-14, IGLV2-18, IGLV2-23, IGLV2-33, IGLV2-8, IGLV3-1, IGLV3-12, IGLV3-16, IGLV3-19, IGLV3-21, IGLV3-22, IGLV3-25, IGLV3-27, IGLV4-3, IGLV4-60, IGLV4-69, IGLV5-37, IGLV5-45, IGLV6-57, IGLV7-43, IGLV7-46, IGLV8-61, IKBIP, IKBKB, IKBKE, IKBKG, IL18, IL1B, ILF2, IMPDH1, IMPDH2, IQGAP1, IQGAP2, IRAG2, IRAK1, IRAK2, IRAK3, IRAK4, IRF3, IRF5, IRF7, ISG15, IST1, ITCH, ITGAL, ITGAM, ITGAV, ITGAX, ITGB2, ITK, ITLN1, ITPR1, ITPR2, ITPR3, JUN, JUP, KCMF1, KCNAB2, KIR2DS2, KIR2DS4, KIR2DS5, KIR3DS1, KLKB1, KLRC2, KLRD1, KLRK1, KNG1, KPNB1, KRAS, KRT1, LAIR1, LAMP1, LAMP2, LAMTOR1, LAMTOR2, LAMTOR3, LAT, LAT2, LBP, LCK, LCN2, LCP2, LEAP2, LGALS3, LGMN, LILRA3, LILRB2, LILRB3, LIMK1, LPCAT1, LPO, LRG1, LRRC14, LRRC7, LRRFIP1, LTA4H, LTF, LY86, LY96, LYN, LYZ, MAGT1, MALT1, MAN2B1, MANBA, MAP2K1, MAP2K3, MAP2K4, MAP2K6, MAP2K7, MAP3K1, MAP3K14, MAP3K7, MAP3K8, MAPK1, MAPK10, MAPK11, MAPK12, MAPK13, MAPK14, MAPK3, MAPK7, MAPK8, MAPK9, MAPKAPK2, MAPKAPK3, MASP1, MASP2, MAVS, MBL2, MCEMP1, MEF2A, MEF2C, MEFV, MGAM, MGST1, MIF, MLEC, MME, MMP25, MMP8, MMP9, MNDA, MOSPD2, MPO, MRE11, MS4A2, MS4A3, MUC1, MUC12, MUC13, MUC15, MUC16, MUC17, MUC19, MUC2, MUC20, MUC21, MUC3A, MUC3B, MUC4, MUC5AC, MUC5B, MUC6, MUC7, MUCL1, MVP, MYD88, MYH2, MYH9, MYO10, MYO1C, MYO5A, MYO9B, N4BP1, NAPRT, NBEAL2, NCF1, NCF2, NCF4, NCK1, NCKAP1, NCKAP1L, NCKIPSD, NCR2, NCSTN, NDUFC2, NEU1, NF2, NFAM1, NFASC, NFATC1, NFATC2, NFATC3, NFKB1, NFKB2, NFKBIA, NFKBIB, NHLRC3, NIT2, NKIRAS1, NKIRAS2, NLRC3, NLRC4, NLRC5, NLRP1, NLRP3, NLRP4, NLRX1, NME2, NOD1, NOD2, NOS1, NOS2, NOS3, NPC2, NRAS, OLFM4, OLR1, OPTN, ORM1, ORM2, ORMDL3, OSCAR, OSTF1, OTUD5, P2RX1, P2RX7, PA2G4, PADI2, PAFAH1B2, PAK1, PAK2, PAK3, PANX1, PCBP2, PDAP1, PDPK1, PDXK, PDZD11, PECAM1, PELI1, PELI2, PELI3, PFKL, PGAM1, PGLYRP1, PGLYRP2, PGLYRP3, PGLYRP4, PGM1, PGM2, PGRMC1, PI3, PIGR, PIK3C3, PIK3CA, PIK3CB, PIK3R1, PIK3R2, PIK3R4, PIN1, PKM, PKP1, PLA2G2A, PLA2G6, PLAC8, PLAU, PLAUR, PLCG1, PLCG2, PLD1, PLD2, PLD3, PLD4, PLEKHO2, PLPP4, PLPP5, PNP, POLR1C, POLR1D, POLR2E, POLR2F, POLR2H, POLR2K, POLR2L, POLR3A, POLR3B, POLR3C, POLR3D, POLR3E, POLR3F, POLR3G, POLR3GL, POLR3H, POLR3K, PPBP, PPIA, PPIE, PPP2CA, PPP2CB, PPP2R1A, PPP2R1B, PPP2R5D, PPP3CA, PPP3CB, PPP3R1, PRCP, PRDX4, PRDX6, PRG2, PRG3, PRKACA, PRKACB, PRKACG, PRKCD, PRKCE, PRKCQ, PRKCSH, PRKDC, PROS1, PRSS2, PRSS3, PRTN3, PSAP, PSEN1, PSMA1, PSMA2, PSMA3, PSMA4, PSMA5, PSMA6, PSMA7, PSMB1, PSMB2, PSMB3, PSMB4, PSMB5, PSMB6, PSMB7, PSMC1, PSMC2, PSMC3, PSMC4, PSMC5, PSMC6, PSMD1, PSMD11, PSMD12, PSMD13, PSMD14, PSMD2, PSMD3, PSMD6, PSMD7, PSMD8, PSTPIP1, PTAFR, PTGES2, PTK2, PTPN11, PTPN4, PTPN6, PTPRB, PTPRC, PTPRJ, PTPRN2, PTX3, PYCARD, PYGB, PYGL, QPCT, QSOX1, RAB10, RAB14, RAB18, RAB24, RAB27A, RAB31, RAB37, RAB3A, RAB3D, RAB44, RAB4B, RAB5B, RAB5C, RAB6A, RAB7A, RAB9B, RAC1, RAC2, RAF1, RAP1A, RAP1B, RAP2B, RAP2C, RASGRP1, RASGRP2, RASGRP4, RBSN, REG3A, REG3G, RELA, RELB, RETN, RHOA, RHOF, RHOG, RIGI, RIPK1, RIPK2, RIPK3, RNASE2, RNASE3, RNASE6, RNASE7, RNASE8, RNASET2, RNF125, RNF135, RNF216, ROCK1, RPS27A, RPS6KA1, RPS6KA2, RPS6KA3, RPS6KA5, S100A1, S100A11, S100A12, S100A7, S100A7A, S100A8, S100A9, S100B, S100P, SAA1, SARM1, SCAMP1, SDCBP, SELL, SEM1, SEMG1, SERPINA1, SERPINA3, SERPINB1, SERPINB10, SERPINB12, SERPINB3, SERPINB6, SERPING1, SHC1, SIGIRR, SIGLEC14, SIGLEC15, SIGLEC16, SIGLEC5, SIGLEC9, SIKE1, SIRPA, SIRPB1, SKP1, SLC11A1, SLC15A4, SLC27A2, SLC2A3, SLC2A5, SLC44A2, SLCO4C1, SLPI, SNAP23, SNAP25, SNAP29, SOCS1, SOS1, SPTAN1, SRC, SRP14, STAT6, STBD1, STING1, STK10, STK11IP, STOM, SUGT1, SURF4, SVIP, SYK, SYNGR1, TAB1, TAB2, TAB3, TANK, TARM1, TASL, TAX1BP1, TBC1D10C, TBK1, TCIRG1, TCN1, TEC, TICAM1, TICAM2, TIFA, TIMP2, TIRAP, TKFC, TLR1, TLR10, TLR2, TLR3, TLR4, TLR5, TLR6, TLR7, TLR8, TLR9, TMBIM1, TMC6, TMEM179B, TMEM63A, TMT1A, TNFAIP3, TNFAIP6, TNFRSF1B, TNIP2, TOLLIP, TOM1, TOMM70, TP53, TRAF2, TRAF3, TRAF6, TRAPPC1, TREM1, TREM2, TREX1, TRIM21, TRIM25, TRIM32, TRIM4, TRIM56, TRPM2, TSPAN14, TTR, TUBB, TUBB4B, TXK, TXN, TXNDC5, TXNIP, TYROBP, UBA3, UBA52, UBA7, UBB, UBC, UBE2D1, UBE2D2, UBE2D3, UBE2K, UBE2L6, UBE2M, UBE2N, UBE2V1, UBR4, UNC13D, UNC93B1, USP14, USP18, VAMP8, VAPA, VAT1, VAV1, VAV2, VAV3, VCL, VCP, VNN1, VPS35L, VRK3, VTN, WAS, WASF1, WASF2, WASF3, WASL, WIPF1, WIPF2, WIPF3, XRCC5, XRCC6, YES1, YPEL5, ZBP1
Human immunodeficiency virus type 1 BH10 genes: env
Human immunodeficiency virus type 1 (BRU ISOLATE) genes: env
HIV-1 M:B_ARV2/SF2 genes: env
HIV-1 M:B_HXB2R genes: env
Human immunodeficiency virus type 1 (RF/HAT ISOLATE) genes: env
Human immunodeficiency virus type 1 (ZAIRE 6 ISOLATE) genes: env
Human immunodeficiency virus type 1 (ELI ISOLATE) genes: env
Human immunodeficiency virus type 1 (BH8 ISOLATE) genes: env
Human immunodeficiency virus type 1 (MAL ISOLATE) genes: env
Human immunodeficiency virus type 1 (HXB3 ISOLATE) genes: env
HIV-1 M:B_MN genes: env
Human immunodeficiency virus type 1 (SC ISOLATE) genes: env
Human immunodeficiency virus type 1 (CDC-451 ISOLATE) genes: env
Human immunodeficiency virus type 1 (WMJ2 ISOLATE) genes: env
Human immunodeficiency virus type 1 (ZAIRE HZ321 ISOLATE) genes: env
Human immunodeficiency virus type 1 (Z-84 ISOLATE) genes: env
Human immunodeficiency virus type 1 (Z2/CDC-Z34 ISOLATE) genes: env
Human immunodeficiency virus type 1 (BRAIN ISOLATE) genes: env
Human immunodeficiency virus type 1 (JH3 ISOLATE) genes: env
Human immunodeficiency virus type 1 (NEW YORK-5 ISOLATE) genes: env
Human immunodeficiency virus type 1 (ZAIRE 3 ISOLATE) genes: env
Human immunodeficiency virus type 1 (NDK ISOLATE) genes: env
Human immunodeficiency virus type 1 (SF33 ISOLATE) genes: env
Human immunodeficiency virus type 1 (SF162 ISOLATE) genes: env
Human immunodeficiency virus type 1 (MFA ISOLATE) genes: env
Human immunodeficiency virus type 1 (JRCSF ISOLATE) genes: env
Human immunodeficiency virus type 1 (OYI ISOLATE) genes: env
Human immunodeficiency virus type 1 (KB-1 isolate) genes: env
Human immunodeficiency virus type 1 (WMJ1 isolate) genes: env
Human immunodeficiency virus type 1 (isolate YU2) genes: env
Human immunodeficiency virus type 1 lw12.3 isolate genes: env
Hepatitis C virus JFH-1 genes: Unknown
Severe acute respiratory syndrome coronavirus 2 genes: 3a, 7a, 9b, E, M, MN908947.3, N, S, rep
Neisseria meningitidis MC58 genes: porB
Chlamydia trachomatis D/UW-3/CX genes: mip
Escherichia coli K-12 genes: fliC
Shigella flexneri genes: ospC3
Salmonella enterica subsp. enterica serovar Typhimurium str. LT2 genes: fliC, fljB, prgJ
Staphylococcus aureus genes: hly
Candida albicans SC5314 genes: HSP70, SSA2
Human respiratory syncytial virus A2 genes: 1C